Pathway figure: Paths used to facilitate literature validation
Paper: Xtalk: a path-based approach for identifying crosstalk between signaling pathways. Allison N. Tegge, et al. Bioinformatics. 2016 Jan 15;32(2):242-251. PMC4907392, Fig. 4
Possible Homo sapiens genes, matched automatically to the figure's text: PRLR, JAK2, MAPK1, MAPK3, SP1, GSK3B, JUN, FOS, HIF1A

Caption: Paths used to facilitate literature validation. (a) Estrogen to TNF, (b) Prolactin to Wnt, (c) Prolactin to Neurotrophin, (d) Prolactin to GnRH and (e) TGF-β to HIF1. Triangles: receptors (in pathway A); rectangles: TFs (in pathway B); circles: intermediate proteins. The protein SP1/JUN/FOS participates in both pathway A and pathway B
